L-Histidine (cpd00119) in ModelSEED biochemistry

formula C6H10N3O2, charge 1, mass 155.0; SMILES [NH3+][C@@H](Cc1c[nH]c[nH+]1)C(=O)[O-]; InChIKey HNDVDQJCIGZPNO-YFKPBYRVSA-O

Synonyms: (2S)-2-ammonio-3-(1H-imidazol-4-yl)propanoate; (2S)-2-azaniumyl-3-(1H-imidazol-4-yl)propanoate; (S)-alpha-Amino-1H-imidazole-4-propionic acid; (S)-alpha-amino-1H-imidazole-4-propanoic acid; L-his; alpha-amino-4-imidazoleproprionic acid; glyoxaline-5-alanine; his

KEGG C00135; MetaCyc HIS; ChEBI 57595; BiGG his__L

Formed in:
- H2O + 2 NAD + L-Histidinol <=> 2 NADH + 6 H+ + L-Histidine (rxn00859, EC 1.1.1.23)
- S-Adenosyl-homocysteine + H+ + 1-Methylhistidine <=> S-Adenosyl-L-methionine + L-Histidine (rxn00860, EC 2.1.1.-)
- H2O + NAD + L-Histidinal => NADH + 3 H+ + L-Histidine (rxn00863, EC 1.1.1.23)
- H2O + Carnosine <=> beta-Alanine + L-Histidine (rxn00865, EC 3.4.13.18, 3.4.13.20)
- H2O + Homocarnosine <=> L-Histidine + GABA (rxn01464, EC 3.4.13.18, 3.4.13.20)
- H2O [inside] + ATP [inside] + L-Histidine [outside] => ADP [inside] + Phosphate [inside] + H+ [inside] + L-Histidine [inside] (rxn05164, EC 3.6.3.21)
- H+ [outside] + L-Histidine [outside] <=> H+ [inside] + L-Histidine [inside] (rxn05299)
- H2O + 2 NAD + L-Histidinal <=> 2 NADH + 2 H+ + L-Histidine (rxn05934, EC 1.1.1.23, 1.1.1.24)
- L-Histidine [inside] <=> L-Histidine [outside] (rxn08721)
- H2O + L-Carnosine <=> beta-Alanine + L-Histidine (rxn10579)
- H+ [outside] + Histidine [outside] <=> H+ [inside] + L-Histidine [inside] (rxn11327)
- Dolichotheline => L-Histidine + Isovaleric acid (rxn12062)
- Pilocarpine => L-Histidine (rxn12063)
- H2O + Ala-His <=> L-Alanine + H+ + L-Histidine (rxn12642, EC 3.4.13.18)
- H+ [outside] + L-Histidine [inside] <=> H+ [inside] + L-Histidine [outside] (rxn13314)
- H2O + Dipeptides-With-Hist-C-Terminal-Position <=> L-Histidine + Amino-Acids-20 (rxn18047, EC 3.4.13.20)
- H2O + L-ala-L-his <=> L-Alanine + L-Histidine (rxn30239)
- NAD + L-Histidinal => NADH + L-Histidine (rxn30696)
- 4-Amino-5-phosphomethyl-2-methylpyrimidine => Pyridoxal phosphate + L-Histidine (rxn40428)
- 2 H+ [outside] + 2 L-Histidine [outside] <=> 2 H+ [inside] + 2 L-Histidine [inside] (rxn44825)
- L-Alanine => Pyruvate + L-Histidine (rxn45106, EC 2.6.1.58)
- H2O + glycyl-L-histidine <=> Glycine + H+ + L-Histidine (rxn56301)
- Ornithine [outside] + H+ [inside] + L-Histidine [inside] <=> Ornithine [inside] + H+ [outside] + L-Histidine [outside] (rxn56997)
- L-Arginine [inside] + L-Histidine [outside] + Na+ [outside] <=> L-Arginine [outside] + L-Histidine [inside] + Na+ [inside] (rxn57002)
Consumed in:
- Acetyl-CoA + L-Histidine <=> CoA + H+ + N-Acetyl-L-histidine (rxn00861, EC 2.3.1.33)
- 2-Oxoglutarate + L-Histidine <=> L-Glutamate + Imidazole pyruvate (rxn00862, EC 2.6.1.38)
- ATP + beta-Alanine + L-Histidine <=> PPi + AMP + H+ + Carnosine (rxn00864, EC 6.3.2.11)
- 2 H+ + L-Histidine => CO2 + Histamine (rxn00866, EC 4.1.1.22, 4.1.1.28)
- L-Histidine <=> NH3 + Urocanate (rxn00867, EC 4.3.1.3)
- ATP + L-Histidine + GABA <=> PPi + AMP + H+ + Homocarnosine (rxn01463, EC 6.3.2.11)
- 0.4928 L-Glutamate + 0.7723 Glycine + 0.5051 L-Alanine + 0.6114 L-Lysine + 0.2801 L-Aspartate + 0.3653 L-Arginine + 0.4928 L-Glutamine + 0.4091 L-Serine + 0.2145 L-Methionine + 0.1028 L-Tryptophan + 0.3329 L-Phenylalanine + 0.2097 L-Tyrosine + 0.1073 L-Cysteine + 0.6555 L-Leucine + 0.1546 L-Histidine + 0.3041 L-Proline + 0.2801 L-Asparagine + 0.5807 L-Valine + 0.3526 L-Threonine + 0.5107 L-Isoleucine <=> Protein (rxn05296)
- L-Histidine + Activated methyl group <=> Hercynine (rxn05935)
- ATP + L-Histidine + tRNA(His) <=> PPi + AMP + H+ + L-Histidyl-tRNA(His) (rxn06439, EC 6.1.1.21)
- ATP + L-Alanine + L-Histidine <=> ADP + Phosphate + Ala-His (rxn09931)
- ATP + L-Serine + L-Histidine <=> ADP + Phosphate + H+ + Ser-His (rxn09932)
- ATP + L-Methionine + L-Histidine <=> ADP + Phosphate + H+ + Met-His (rxn09933)
- 430.6 ATP + 3.6 L-Glutamate + 9.2 Glycine + 8.6 L-Alanine + 7.2 L-Lysine + 3.1 L-Aspartate + 4.1 L-Arginine + 6.4 L-Glutamine + 5.1 L-Serine + 2.5 L-Methionine + 1.7 L-Tryptophan + 3.8 L-Phenylalanine + 2.7 L-Tyrosine + 3.4 L-Cysteine + 8.7 L-Leucine + 1.5 L-Histidine + 3.5 L-Proline + 5.9 L-Asparagine + 7.2 L-Valine + 5.6 L-Threonine + 6.1 L-Isoleucine <=> 430.6 ADP + 430.6 Phosphate + 100 PROT (rxn11295)
- 3 S-Adenosyl-L-methionine + L-Histidine <=> 3 S-Adenosyl-homocysteine + 3 H+ + Hercynine (rxn14097, EC 2.1.1.44)
- ATP + beta-Alanine + L-Histidine <=> ADP + Phosphate + H+ + Carnosine (rxn19261, EC 6.3.2.11)
- ATP + L-Histidine + HIS-tRNAs <=> PPi + AMP + 2 H+ + Charged-HIS-tRNAs (rxn19894, EC 6.1.1.21)
- Acetyl-CoA + L-Histidine <=> CoA + H+ + N-acetyl-L-histidine (rxn19895, EC 2.3.1.33)
- ATP + L-Histidine + GABA <=> ADP + Phosphate + H+ + Homocarnosine (rxn21501, EC 6.3.2.11)
- Pyruvate + L-Histidine <=> L-Alanine + Imidazole pyruvate (rxn24313, EC 2.6.1.58)
- 0.378 L-Glutamate + 0.74 Glycine + 0.624 L-Alanine + 0.38 L-Lysine + 0.417 L-Aspartate + 0.319 L-Arginine + 0.529 L-Serine + 0.372 L-Methionine + 0.272 L-Tryptophan + 0.336 L-Phenylalanine + 0.307 L-Tyrosine + 0.423 L-Leucine + 0.358 L-Histidine + 0.483 L-Proline + 0.474 L-Valine + 0.467 L-Threonine + 0.423 L-Isoleucine + 0.231 L-Cystine <=> Amino acid (rxn31586)
- 1.527 L-Glutamate + 0.044 Glycine + 1.153 L-Alanine + 5.7e-05 L-Lysine + 0.414 L-Aspartate + 0.096 L-Arginine + 0.612 L-Serine + 0.123 L-Methionine + 0.004 L-Tryptophan + 0.313 L-Phenylalanine + 0.244 L-Tyrosine + 1.509 L-Leucine + 0.091 L-Histidine + 0.762 L-Proline + 0.249 L-Valine + 0.175 L-Threonine + 0.464 L-Isoleucine + 0.031 L-Cystine <=> Protein (rxn31601)
- L-Histidine <=> L-Histidine_biomass (rxn34289)
- S-Adenosyl-L-methionine + L-Histidine <=> S-Adenosyl-homocysteine + H+ + N-Methyl-L-histidine (rxn40299, EC 2.1.1.44)
- ATP + L-Histidine + HIS-tRNAs <=> PPi + AMP (rxn40608, EC 6.1.1.21)
- O2 + L-Cysteine + L-Histidine => H2O + L-alanin-3-yl L-histidin-5-yl S-oxide (rxn41611, EC 1.14.99.52)
- L-Histidine + Riboflavin + Acceptor <=> 8alpha-(N(3)-histidyl)riboflavin + Donor-H2 (rxn41713)
- 2 ATP + L-Tryptophan + L-Histidine => 2 PPi + 2 AMP + 2 H+ + HTD (rxn42181)
- S-Adenosyl-L-methionine + L-Histidine <=> H+ + 5-Methylthioadenosine + (2S)-2-amino-4-{[(1S)-1-carboxy-2-(1H-imidazol-4-yl)ethyl]amino}butanoate (rxn43293)
- L-Histidine <=> D-Histidine (rxn44730, EC 5.1.1.f)
- H2O + O2 + L-Histidine => NH3 + H2O2 + Imidazole pyruvate (rxn55011)
- 2-Oxobutyrate + L-Histidine <=> (S)-2-Aminobutanoate + Imidazole pyruvate (rxn56026)
- 12 ATP + L-Glutamate + L-Lysine + L-Aspartate + Ornithine + L-Phenylalanine + L-Cysteine + L-Leucine + L-Histidine + L-Asparagine + 3 L-Isoleucine => H2O + 12 PPi + 12 AMP + 12 H+ + Bacitracin A (rxn56737)